IscR - Enterobacteriales
Enterobacteriales, RegPrecise 3

Biological process: Iron-sulfur cluster biogenesis
Effector: Iron-sulfur cluster redox state
Regulator family: Rrf2
Regulator type: Transcription factor
Regulation mode: activator (repressor)
Genomes: Salmonella typhimurium LT2 (10 genes); Yersinia pestis KIM (11 genes); Erwinia carotovora subsp. atroseptica SCRI1043 (9 genes); Photorhabdus luminescens subsp. laumondii TTO1 (10 genes); Klebsiella pneumoniae subsp. pneumoniae MGH 78578 (10 genes); Citrobacter koseri ATCC BAA-895 (10 genes); Serratia proteamaculans 568 (10 genes); Enterobacter sp. 638 (10 genes); Edwardsiella tarda EIB202 (10 genes); Escherichia coli str. K-12 substr. MG1655 (10 genes); Proteus mirabilis HI4320 (9 genes); Erwinia amylovora ATCC 49946 (3 genes)
Most common sites: ATAACCAACTAAAATAGTCAACTAT, ATAGTTGACCAAATTACTCGGGAAT, ATACCTGACTAAAACAGTCAAGTAA, ATACTTGAACGAATTACCAGGGTAT, ATACCTGACTAATTTACTCAAGTAA, ATAACCGACAAGAGTAGTCAACTAT

Regulated gene orthologs, most conserved first:
- nfuA (NfuA Fe-S protein maturation): 12 of 12 genomes (STM3511, y3903, ECA4134, plu0198, KPN_03784, CKO_04835, Spro_4634, Ent638_3827, ETAE_3288, b3414, PMI2926, EAM_3259)
- iscR (Iron-sulfur cluster regulator IscR): 12 of 12 genomes (STM2544, y1333, ECA3238, plu3284, KPN_02863, CKO_00250, Spro_3628, Ent638_3028, ETAE_2816, b2531, PMI1861, EAM_2493)
- iscS (Cysteine desulfurase (EC 2.8.1.7), IscS subfamily): 12 of 12 genomes (STM2543, y1334, ECA3237, plu3283, KPN_02862, CKO_00251, Spro_3627, Ent638_3027, ETAE_2815, b2530, PMI1860, EAM_2492)
- iscU (Iron-sulfur cluster assembly scaffold protein IscU): 11 of 12 genomes (STM2542, y1335, ECA3236, plu3282, KPN_02861, CKO_00252, Spro_3626, Ent638_3026, ETAE_2814, b2529, PMI1859)
- iscA (Iron binding protein IscA for iron-sulfur cluster assembly): 11 of 12 genomes (STM2541, y1336, ECA3235, plu3281, KPN_02860, CKO_00253, Spro_3625, Ent638_3025, ETAE_2813, b2528, PMI1858)
- hscB (co-chaperone protein HscB): 11 of 12 genomes (STM2540, y1338, ECA3234, plu3280, KPN_02859, CKO_00254, Spro_3624, Ent638_3024, ETAE_2812, b2527, PMI1857)
- hscA (Chaperone protein HscA): 11 of 12 genomes (STM2539, y1339, ECA3233, plu3279, KPN_02858, CKO_00255, Spro_3623, Ent638_3023, ETAE_2811, b2526, PMI1856)
- fdx (ferredoxin, 2Fe-2S type, ISC system): 11 of 12 genomes (STM2538, y1340, ECA3232, plu3278, KPN_02857, CKO_00256, Spro_3622, Ent638_3022, ETAE_2810, b2525, PMI1855)
- yfhJ (putative Fe-S cluster assembly protein): 11 of 12 genomes (STM2537, y1341, ECA3231, plu3277, KPN_02856, CKO_00257, Spro_3621, Ent638_3021, ETAE_2809, b2524, PMI1854)
- erpA (ErpA, essential respiratory protein A / probable iron binding protein from the HesB_IscA_SufA family): 9 of 12 genomes (STM0204.S, y0801, plu0904, KPN_00171, CKO_03211, Spro_0783, Ent638_0696, ETAE_2776, b0156)
